# PCNA homotrimer
Organism: Caenorhabditis elegans
Complex Portal accession: CPX-3721
Also called: Proliferating Cell Nuclear Antigen complex; PCNA; Proliferating Cell Nuclear Antigen
Assembly: Homotrimer

Role in DNA replication, repair, cell-cycle control, and chromatin remodeling. Exists as a double back-to-back homotrimeric ring which encircles double-stranded DNA and slides spontaneously across it. Loaded onto at template-primer junctions synthesized on unwound DNA during S phase in an ATP-dependent process by replication factor C , where it recruits replicative DNA polymerases and stimulates their activity. The process of chromatin assembly is tightly coupled to DNA replication or repair and the double homotrimer allows DNA polymerase delta to binds to one homotrimer whilst the chromatin assembly factor-1 CNOT7 (Q17345) binds to the other.

Properties: The homotrimer weighs approximately 100kDa, the double homotrimer 200kDa. The inner cavity of the protein ring has a diameter of about 30 A. The inner surface of the ring has a positive electrostatic potential with as many as 10 positively charged amino acids per subunit protruding from alpha helices inward into the central cavity.

Gene Ontology: DNA polymerase processivity factor activity (GO:0030337); positive regulation of DNA replication (GO:0045740); nucleus (GO:0005634); PCNA complex (GO:0043626); positive regulation of DNA repair (GO:0045739); DNA binding (GO:0003677); chromatin binding (GO:0003682); damaged DNA binding (GO:0003684)

Components:
1. pcn-1 (DNA sliding clamp PCNA, UniProt O02115), 3 copies

Evidence: physical interaction evidence used in manual assertion (ECO:0000353)
References: PMID 15210332